Causal activity model. Organism: Homo sapiens.

1. protein serine/threonine kinase activity, enabled by GSK3B [direct assay: PMID 15448698]
   input: IL1R1 [PMID 22660580]
   occurs in: cytoplasm [PMID 15448698]
   part of: positive regulation of proteasomal ubiquitin-dependent protein catabolic process [PMID 22660580]
   provides input for step 2 (FBXL19 ubiquitin-like ligase-substrate adaptor activity)

2. ubiquitin-like ligase-substrate adaptor activity, enabled by FBXL19 [direct assay: PMID 22660580]
   input: IL1R1 [PMID 22660580]
   occurs in: cytoplasm [PMID 22660580]
   part of: proteasome-mediated ubiquitin-dependent protein catabolic process [PMID 22660580]
   indirectly negatively regulates (-) step 3 (IL33R interleukin-33 receptor activity)

3. interleukin-33 receptor activity, enabled by IL33R [direct assay: PMID 16286016]
   occurs in: plasma membrane [PMID 16286016]
   part of: interleukin-33-mediated signaling pathway [PMID 16286016]

Gene products: FBXL19, GSK3B, IL1R1, IL33R

Model: FBXL19-mediated degradation of IL1R1 via GSK3B (Human)